SynGO synapse annotation of Ptprn
GO-CAM causal activity model. Organism: Rattus norvegicus.
Rationale: "Fig. 4. Immunoelectron microscopy on ultrathin frozen sections of rat posterior pituitary. (a and b) Immunogold staining for ICA 512 with 89-59 anti-ICA 512 cytoplasmic domain serum. (c and d) Immunogold staining for ICA 512 with 92-18 anti-ICA 512 luminal domain serum. (e) Immunogold staining for the synaptic vesicle marker synaptophysin. (f) Control immunogold staining with 92-18 pre-immune serum. In neurosecretosomes ICA 512 immunoreactivity is primarily associated with 100-200 nm dense core vesicles which correspond to neurosecretory granules. Some immunogold particles are also present on the membranes of larger vesicles which do not have a dense core and which may represent secretory granule membranes retrieved after exocytosis. Virtually no immunolabeling for ICA 512 is present on neurosecretosome plasma membranes (a and c), as well as in the cytoplasm and nuclei of a pituicyte (c). " Based on the known transmembrane topology of this protein, "integral component of ... membrane" term was selected.. Experimental description: protein identity was confirmed by matching the sequence from Figure 8 (LEKKSPLGQSQPTVVGRPSARP) to uniprot accession Q60673 (PTPRN_MOUSE). Note that we annotate Figure 4, which used rat species ("Immunoelectron microscopy on ultrathin frozen sections of rat posterior pituitary."), so we selected the respective rat uniprot accession.

Annotated activities:
1. activity of Ptprn [PMID 8641276]
   occurs in: neuronal dense core vesicle membrane [PMID 8641276]

Gene products: Ptprn